MOB1A (Homo sapiens): relations recorded in Comparative Toxicogenomics Database
Pathway Commons computed the links between genes from records about chemicals. Many just mean that two genes share a chemical or a treatment in the cited papers.

MOB1A has its expression controlled by NOG [PMID 27188386].
MOB1A has its state changed by AQP7 [PMID 11972053, 32406909]; AQP9 [PMID 11972053, 19341753, 32406909]; AS3MT [PMID 28537708, 32406909]; CTSL [PMID 23968587, 32406909]; GSTO1 [PMID 16930657, 32406909]; PNP [PMID 12928150, 19248796, 32406909]; SLCO1B1 [PMID 16479312, 32406909].
MOB1A is affected by 1-chloro-2,4-dinitrobenzene; CD437 [PMID 12958071]; N(alpha)-methyl-L-tryptophan [PMID 31054353]; Nor-9-carboxy-delta9-THC [PMID 30521419]; acrolein [PMID 32699268]; aflatoxin B1 [PMID 27153756]; alpha-pinene [PMID 32699268]; arsenite(3-) [PMID 32406909]; cyclosporin A [PMID 25562108]; dorsomorphin [PMID 27188386]; ivermectin [PMID 32959892]; leflunomide [PMID 28988120]; mercury dichloride [PMID 27188386]; methyl methanesulfonate [PMID 23649840]; motexafin gadolinium [PMID 16357179]; nickel atom [PMID 25583101]; ozone [PMID 32699268, 35430440]; paracetamol [PMID 22230336]; picoxystrobin [PMID 33512557]; piroxicam [PMID 21858171]; rotenone [PMID 33512557]; temozolomide [PMID 31758290]; tert-butyl hydroperoxide [PMID 15336504]; thimerosal [PMID 27188386]; trichostatin A [PMID 24935251, 26272509, 27188386].
MOB1A is affected by valproic acid [PMID 25979313, 29154799]; volatile organic compound [PMID 32699268]; vorinostat [PMID 27188386]; zinc acetate [PMID 16357179].
MOB1A is in a complex with G3BP1.